Phospholipid metabolism in Azorhizobium caulinodans (strain ATCC 43989 / DSM 5975 / JCM 20966 / LMG 6465 / NBRC 14845 / NCIMB 13405 / ORS 571)

Class: Lipid metabolism

Member: Phosphate acyltransferase, gene plsX (AZC_2295), UniProt A8I5L3, EC 2.3.1.274
  a fatty acyl-[ACP] + phosphate = an acyl phosphate + holo-[ACP] [RHEA:42292]
  Location: Cytoplasm
  Evidence for the pathway: by sequence model
